Relations between molecules in a Homo sapiens pathway from INOH.
These relations were computed from reaction records, so a cited paper may support only one of the underlying steps. Where INOH names a whole class, such as kinases, every member is listed, tested or not.

- MAP2K3 changes the state of MAPK13 [PMID 9790884, 10066767, 10201954, 11460167, 12217523, 12620219 and 23 more]; MAPK14 [PMID 7535770, 7592586, 7693711, 7839144, 7914033, 7997261 and 397 more].
- MAP2K6 changes the state of MAPK14 [PMID 7535770, 7592586, 7693711, 7839144, 7914033, 7997261 and 403 more].
- MAP2K3 controls phosphorylation of MAPK11 [PMID 7535770, 7592586, 8622669, 8636072, 8798750, 9169478 and 28 more]; MAPK12 [PMID 9790884, 11238375, 11460167, 12217523, 12620219, 14665666 and 3 more]; MAPK13 [PMID 9790884, 10066767, 10201954, 11460167, 12217523, 12620219 and 23 more]; MAPK14 [PMID 7535770, 7592586, 7693711, 7839144, 7914033, 7997261 and 397 more].
- MAP2K6 controls phosphorylation of MAPK11 [PMID 7535770, 7592586, 7693711, 8622669, 8633070, 8636072 and 35 more]; MAPK12 [PMID 7693711, 8633070, 8663524, 9430721, 9790884, 10066767 and 39 more]; MAPK13 [PMID 7693711, 8633070, 8663524, 9430721, 10066767, 10201954 and 28 more]; MAPK14 [PMID 7535770, 7592586, 7693711, 7839144, 7914033, 7997261 and 403 more].
- MAPK11 controls phosphorylation of ATF2 [PMID 7535770, 7737129, 7737130, 7824938, 7839144, 10085140 and 80 more].
- MAPK12 controls phosphorylation of ATF2 [PMID 7535770, 7737129, 7737130, 7824938, 9317150, 9670022 and 70 more].
- MAPK13 controls phosphorylation of ATF2 [PMID 11274345, 12700180, 14665666, 16644098].
- MAPK14 controls phosphorylation of ATF2 [PMID 7535770, 7737129, 7737130, 7824938, 7839144, 9763608 and 84 more].

Genes (7): ATF2, MAP2K3, MAP2K6, MAPK11, MAPK12, MAPK13, MAPK14

Pathway: p38 cascade ( TGF-beta signaling(through TAK1) )